Pathway figure: Working model of the establishment of Notch activation pattern by mechanical cues
Paper: Mechanical forces pattern endocardial Notch activation via mTORC2-PKC pathway. Yunfei Mu, et al. eLife. 2025 Feb 11;13(NA). PMC11813223, F6
Possible Homo sapiens genes, matched automatically to the figure's text: BMP2, KDR, ITK, SLC22A3, NOTCH1, NOTCH2, NOTCH3, NOTCH4, PRKCE, MAPKAP1, MTOR, RICTOR, MLST8, DIAPH2, LIF, CDH5, TUBE1

Caption: The establishment of a Notch activation pattern by mechanical cues involves a series of events in the developing heart tube. At E8.5, the arterial endothelium and non-EMT endocardium exhibit low shear stress, high VEGF, Dll4, and Notch signaling. One day later, the endocardium undergoes patterning and becomes capable of epithelial-to-mesenchymal transition (EMT) only in the atrioventricular canal (AVC) and proximal outflow tract (OFT) regions. This patterning is achieved through restricted expression of BMP2 and NICD in these specific areas. EMT requires the downregulation of VEGF signaling by the endocardium, enabling EMT to occur. Additionally, Dll4 is downregulated in the endocardium to prevent widespread Notch activation. Simultaneously, the high shear stress present in the AVC and proximal OFT regions leads to increased membrane lipid order, which activates the mTORC2-PKC-Notch pathway and promotes EMT. On the other hand, regions flanking these valve-forming areas experience lower shear stress, resulting in inactive Notch signaling and an inability to undergo EMT
